Organism: Homo sapiens

Regulation collected from pathway and interaction resources:
1. AR (Androgen receptor) regulates transcription of [this gene product] [HTRIdb; PMID 20610535]
2. FOXP3 (Forkhead box protein P3) regulates transcription of [this gene product] [HTRIdb; PMID 20554955]
3. Binding partners, no direction known: CCND3 [HuRI, IntAct; PMID 25416956, 31515488, 32296183]; POLR3C [DIP, HINT, HuRI, IntAct; PMID 20154270, 21358628, 33961781, 35271311, 32296183]; POLR3F [HINT, IntAct; PMID 20154270, 33961781, 35271311]

Intercellular roles and location: intracellular

Target: POLR3GL
Identifier: Q9BT43
Protein name: DNA-directed RNA polymerase III subunit RPC7-like